Cytochrome b (UniProt Q3S224, BMDBP01472)

Organism: Bos taurus
Type: enzyme
General function: Energy production and conversion
Specific function: Component of the ubiquinol-cytochrome c reductase complex (complex III or cytochrome b-c1 complex) that is part of the mitochondrial respiratory chain. The b-c1 complex mediates electron transfer from ubiquinol to cytochrome c. Contributes to the generation of a proton gradient across the mitochondrial membrane that is then used for ATP synthesis.

Associated metabolites:
Heme